Organism: Rattus norvegicus
Source: CORUM 5.0

Subunits:
Golga2
Gorasp1
Uso1

Complex: Gm130-Grasp65-p115 complex